Complex: mitotic checkpoint complex
Organism: Saccharomyces cerevisiae S288C
Source: CYC2008 curated catalogue

Subunits:
1. BUB3
2. CDC20
3. MAD2
4. MAD3

Method: Affinity Capture-Western
References: PMID 11726501